Pathway figure: EGFR signaling pathway connected to cell cycle pathway with TKIs to block the EGFR signaling pathway
Paper: Multi-scale agent-based brain cancer modeling and prediction of TKI treatment response: Incorporating EGFR signaling pathway and angiogenesis. Xiaoqiang Sun, et al. BMC Bioinformatics. 2012;13:218-218. PMC3487967, F2

Caption: EGFR signaling pathway connected to cell cycle pathway with TKIs to block the EGFR signaling pathway. EGFR signaling pathway is connected to the cell cycle pathway, and TKIs block the EGFR signaling pathway.
